Reaction: CMP (MNXM1103302) + Phosphatidate (MNXM1107826) + 2 H(+) (MNXM1) = CDP-diacylglycerol (MNXM1104246) + H2O (WATER)
Mass and charge balanced.
Compounds:
- CMP (MNXM1103302; chebi:60377), C9H12N3O8P, charge -2, SMILES NC1=NC(=O)N([C@@H]2O[C@H](COP(=O)([O-])[O-])[C@@H](O)[C@H]2O)C=C1
- Phosphatidate (MNXM1107826; keggC:C00416), C5H7O8P*2, charge 0, SMILES [*]C(=O)OCC(COP(=O)(O)O)OC([*])=O
- H(+) (MNXM1; mnx:PROTON), H, charge 1, SMILES [H+]
- CDP-diacylglycerol (MNXM1104246; keggC:C00269), C14H19N3O15P2*2, charge 0, SMILES [*]C(=O)OC[C@H](COP(=O)(O)OP(=O)(O)OC[C@H]1O[C@@H](N2C=CC(N)=NC2=O)[C@H](O)[C@@H]1O)OC([*])=O
- H2O (WATER; mnx:WATER), H2O, charge 0, SMILES [H]O[H]

The same reaction in each source database:
- KEGG: CDP-diacylglycerol + H2O <=> CMP + Phosphatidate

Names: CDP-diacylglycerol phosphatidylhydrolase; CDP-diacylglycerol diphosphatase
EC numbers: 3.6.1.26 (CDP-diacylglycerol diphosphatase)
Source identifiers: KEGG R01797
MetaNetX MNXR147421
